Organism: Brucella suis biovar 1 (strain 1330)

Sub-pathway: heme O from protoheme
Step 1 of 1: Protoheme IX farnesyltransferase, gene ctaB (BR0469), UniProt P67054, EC 2.5.1.141
  heme b + (2E,6E)-farnesyl diphosphate + H2O = Fe(II)-heme o + diphosphate [RHEA:28070]
  Location: Cell inner membrane; Multi-pass membrane protein
  Function: Converts heme B (protoheme IX) to heme O by substitution of the vinyl group on carbon 2 of heme B porphyrin ring with a hydroxyethyl farnesyl side group.
  Evidence for the pathway: by sequence model

Pathway: heme O biosynthesis (porphyrin-containing compound metabolism) in Brucella suis biovar 1 (strain 1330).
